MNXR117220: citronellol dehydrogenase

Reaction: citronellal (MNXM11126) + a reduced two electron carrier (MNXM36) = citronellol (MNXM16724) + Acceptor (MNXM8975)
Not balanced or not checked.
EC numbers: 1.1.99; 1.1.99.-

The same reaction in each source database:
- MetaCyc RXN-11912 (citronellol dehydrogenase): citronellol + an oxidized electron carrier => citronellal + a reduced two electron carrier
- ModelSEED rxn22226 (citronellol dehydrogenase; RXN-11912.c): Acceptor + Citronellols = Citronellals + Donor-H2
